A drug

[Properties]
Formula: C28H32N3S2. I
Exact mass: 601.1082
Mol weight: 601.61

[Efficacy]
Antiseptic

Name of this drug: Tibezonium iodide (INN)
KEGG drug D02712

[Classification]
Anatomical Therapeutic Chemical (ATC) classification > A ALIMENTARY TRACT AND METABOLISM > A01 STOMATOLOGICAL PREPARATIONS > A01A STOMATOLOGICAL PREPARATIONS > A01AB Antiinfectives and antiseptics for local oral treatment > A01AB15 Tibezonium iodide

[Comment]
ATC code: A01AB15

[Cross-references]
CAS: 54663-47-7
PubChem: 17396879
LigandBox: D02712
NIKKAJI: J327.765H
